EC 3.2.1.37: xylan 1,4-beta-xylosidase (BRENDA) (part 11 of 11)
Reaction: Hydrolysis of (1->4)-beta-D-xylans, to remove successive D-xylose residues from the non-reducing termini

Protein in Talaromyces purpureogenus ATCC MYA-38: abf3 (C3W4Y2) (abf3 (C3W4Y2): bifunctional alpha-L-arabinofuranosidase/xylobiohydrolase; abf3 (C3W4Y2): soft rot fungus) [Ravanal 2010]
Substrates and products in Talaromyces purpureogenus ATCC MYA-38: 4-nitrophenyl alpha-D-xylopyranoside + H2O -> 4-nitrophenol + D-xylopyranose [Ravanal 2010]; 4-nitrophenyl alpha-L-arabinopyranoside + H2O -> 4-nitrophenol + alpha-L-arabinopyranose (product: less than 2% activity with 4-nitrophenyl alpha-L-arabinopyranoside) [Ravanal 2010]; 4-nitrophenyl beta-D-xyloside + H2O -> 4-nitrophenol + beta-D-xylose [Ravanal 2010]; less than 2% activity with 4-nitrophenyl alpha-L-arabinopyranoside, 2-nitrophenyl beta-D-xylopyranoside, 4-nitrophenyl beta-D-glucopyranoside, 4-nitrophenyl beta-D-mannopyranoside, 4-nitrophenyl alpha-D-glucopyranoside, 4-nitrophenyl beta-D-fucopyranoside, 4-nitrophenyl alpha-D-galactopyranoside, and 4-nitrophenyl beta-D-galctopyranoside. Only small amounts of xylose are released from oligosaccharides. Smaller oligosaccharides are produced when xylotriose through xylopentaose are used as substrates, suggesting a possible xylobiohydrolase activity. No transglycosylation is detected [Ravanal 2010]

Protein in Paenibacillus curdlanolyticus B-60: A0A0A0R2Z1 [Wongratpanya 2015]
Substrates and products in Paenibacillus curdlanolyticus B-60: 4-nitrophenyl beta-D-xylopyranoside + H2O -> 4-nitrophenol + D-xylose [Wongratpanya 2015]; birchwood xylan + H2O -> D-xylose + ? (product: initial product, after prolonged hydrolysis, xylo-oligosaccharides are obeserved, too) [Wongratpanya 2015]; enzyme shows exo-beta-xylanase EC 3.2.1.37, endoxylanase EC 3.2.1.8 and alpha-L-arabinofuranosidase EC 3.2.1.55 activities [Wongratpanya 2015]; xylohexaose + H2O -> 6 D-xylose (product: predominant release of xylose) [Wongratpanya 2015]

Protein in Penicillium janczewskii: studied in [Fanchini Terrasan 2016]
pH range in Penicillium janczewskii: 2-4 [Fanchini Terrasan 2016]
Temperature optimum in Penicillium janczewskii: 80 °C [Fanchini Terrasan 2016]
Thermal stability in Penicillium janczewskii: 50 °C (half-life 2.5 h) [Fanchini Terrasan 2016]
Application in Penicillium janczewskii: degradation (co-immobilization of xylanase, beta-xylosidase and alpha-L-arabinofuranosidase from Penicillium janczewskii on a single support leads to a functional multi-enzymatic biocatalyst acting in the complete hydrolysis of different and complex substrates such as oat spelt and wheat arabinoxylans, with xylose yield higher than 40%. The xylanase and the alpha-L-arabinofuranosidase present high stability retaining 86.6 and 88.0% of activity after 10 reuse cycles) [Fanchini Terrasan 2016]

Protein in Malbranchea cinnamomea: studied in [Maijala 2012]
Function in Malbranchea cinnamomea: physiological function (strain grows well on locust bean galactomannan, Solka floc, wheat bran and pectin and at 45°C) [Maijala 2012]
Localisation in Malbranchea cinnamomea: extracellular [Maijala 2012]
Temperature optimum in Malbranchea cinnamomea: 70 °C [Maijala 2012]
Thermal stability in Malbranchea cinnamomea: 65 °C (1 h, 95% residual activity) [Maijala 2012]

Protein in Aspergillus niger ADH-11: studied in [Patel 2018]
Substrates and products in Aspergillus niger ADH-11: 4-nitrophenyl alpha-L-arabinofuranoside + H2O -> 4-nitrophenol + alpha-L-arabinofuranose [Patel 2018]; 4-nitrophenyl beta-D-glucopyranoside + H2O -> 4-nitrophenol + beta-D-glucopyranose [Patel 2018]; 4-nitrophenyl beta-D-xylopyranoside + H2O -> 4-nitrophenol + beta-D-xylopyranose [Patel 2018]; birchwood xylan + H2O -> beta-D-xylose + ? [Patel 2018]

Protein in Dictyoglomus thermophilum DSM 3960: studied in [Li 2018b]
Substrates and products in Dictyoglomus thermophilum DSM 3960: 4-nitrophenyl alpha-L-arabinofuranoside + H2O -> 4-nitrophenol + alpha-L-arabinofuranose (activity is lower compared to 4-nitrophenyl-beta-D-xylopyranoside) [Li 2018b]; 4-nitrophenyl beta-D-glucopyranoside + H2O -> 4-nitrophenol + beta-D-glucopyranose (activity is lower compared to 4-nitrophenyl-beta-D-xylopyranoside) [Li 2018b]; 4-nitrophenyl beta-D-xylopyranoside + H2O -> 4-nitrophenol + beta-D-xylopyranose [Li 2018b]; no activity towards 4-nitrophenyl beta-D-galactopyranoside, 4-nitrophenyl alpha-L-arabinofuranoside, 4-nitrophenyl alpha-L-rhamnopyranoside or 2-nitrophenyl beta-D-glucopyranoside [Li 2018b]

Protein in Trichoderma reesei QM 9414: QM 9414 [Gomez 2001]
Substrates and products in Trichoderma reesei QM 9414: 4-methylumbelliferyl-beta-D-xylopyranoside + H2O -> 4-methylumbelliferone + beta-D-xylopyranose [Gomez 2001]; 4-nitrophenyl beta-D-xylopyranoside + H2O -> 4-nitrophenol + beta-D-xylopyranose [Gomez 2001]; xylobiose + H2O -> 2 D-xylose (best substrate) [Gomez 2001]

Protein in Penicillium sp.: AHT-1, optimum production of enzyme in medium containing oat-spelt xylan at 30°C, pH 7.0 after 6 days [Rahman 2003]
Subunits in Penicillium sp.: coordinate interaction of enzyme with alpha-L-arabinofuranosidase and xylanase [Rahman 2003]
Purification in Penicillium sp.: partial [Rahman 2003]
Application in Penicillium sp.: biotechnology (use of strain for bioconversion of xylan-rich plant wastes to value-added products) [Rahman 2003]

Protein in Mycothermus thermophilus 77.8: studied in [Zanoelo 2004a]
Substrates and products in Mycothermus thermophilus 77.8: 4-nitrophenyl beta-D-glucopyranoside + H2O -> 4-nitrophenol + beta-D-glucose [Zanoelo 2004a]; 4-nitrophenyl beta-D-xylopyranoside + H2O -> 4-nitrophenol + beta-D-xylose (specific for) [Zanoelo 2004a]; specific enzyme, no activity with 4-nitrophenyl-beta-D-galactopyranoside, 4-nitrophenyl-alpha-L-arabinopyranoside, 2-nitrophenyl-beta-D-galactopyranoside, carboxymethyl-cellulose, avicel, or xylan [Zanoelo 2004a]

Protein in Aspergillus terreus: studied in [Maijala 2012]
Function in Aspergillus terreus: physiological function (strain grows well on locust bean galactomannan, Solka floc, wheat bran and pectin and at 45°C) [Maijala 2012]
Localisation in Aspergillus terreus: extracellular [Maijala 2012]
Thermal stability in Aspergillus terreus: 65 °C (1 h, 90% residual activity) [Maijala 2012]

Protein in Paenibacillus curdlanolyticus B-6: studied in [Teeravivattanakit 2016]
Substrates and products in Paenibacillus curdlanolyticus B-6: 4-nitrophenyl alpha-L-arabinofuranoside + H2O -> 4-nitrophenol + alpha-L-arabinofuranose [Teeravivattanakit 2016]; 4-nitrophenyl beta-D-xylopyranoside + H2O -> 4-nitrophenol + beta-D-xylopyranose [Teeravivattanakit 2016]; xylobiose + H2O -> 2 D-xylose [Teeravivattanakit 2016]

Protein in Aspergillus awamori K4: xlnD (Q4AEG8) (gene Xaw1) [Kurakake 2005]
Substrates and products in Aspergillus awamori K4: 4-nitrophenyl beta-D-xylopyranoside + H2O -> 4-nitrophenol + beta-D-xylose [Kurakake 2005]; the enzyme also performs transxylosylation reactions producing xylopentaose, xylotetraose, and xylotriose from xylobiose and xylose, the enzyme is active with various acceptors, e.g. alcohols, sugar alcohols, phenols, hydroxybenzylalcohols, and disaccharides, detailed overview [Kurakake 2005]

Protein in Prunus persica: PpARF/XYL (A1IIC0) (bifunctional alpha-L-arabinofuranosidase/beta-D-xylosidase) [Carolina Di Santo 2009]
Expression in Prunus persica: up-regulated (transcript levels in fruit are relatively high at the end of S1, i.e. fruit set, and at S3-E, i.e. beginning of the cell expansion. Transcripts reach a maximum when fruit firmness is 22-26 N, with a slight decline during the melting stage) [Carolina Di Santo 2009]
Source tissue in Prunus persica: fruit (transcript levels are relatively high at the end of S1, i.e. fruit set, and at S3-E, i.e. beginning of the cell expansion. Transcripts reach a maximum when fruit firmness is 22-26 N, with a slight decline during the melting stage. Bifunctional alpha-L-arabinofuranosidase/beta-D-xylosidase and alpha-L-arabinofuranosidase are expressed differently in three fruit tissue types as well as in other plant tissues) [Carolina Di Santo 2009]

Protein in Paenibacillus woosongensis DSM 16971: xylC (E7DXB6) (bifunctional beta-xylosidase/alpha-arabinofuranosidase) [Kim 2010]
Substrates and products in Paenibacillus woosongensis DSM 16971: 4-nitrophenyl alpha-L-arabinofuranoside + H2O -> 4-nitrophenol + alpha-L-arabinofuranose [Kim 2010]; 4-nitrophenyl beta-D-xylopyranoside + H2O -> 4-nitrophenol + beta-D-xylopyranose [Kim 2010]

Protein in Pseudozyma hubeiensis NCIM 3574: studied in [Mhetras 2016]
Substrates and products in Pseudozyma hubeiensis NCIM 3574: 4-nitrophenyl beta-D-xylopyranoside + H2O -> 4-nitrophenol + beta-D-xylopyranose (highest activity) [Mhetras 2016]; no activity with 4-nitrophenyl beta-glucopyranoside and 4-nitrophenyl alpha-L-arabinopyranoside [Mhetras 2016]

Protein in Penicillium oxalicum 114-2: PDE_06306 (S7ZRR2) [Ye 2017]
Substrates and products in Penicillium oxalicum 114-2: 4-nitrophenyl beta-D-xylopyranoside + H2O -> 4-nitrophenol + beta-D-xylopyranose [Ye 2017]; no activity with 4-nitrophenyl-beta-D-glucopyranoside, 4-nitrophenyl-L-arabinofuranoside, 4-nitrophenyl-D-cellobioside, sugarcane bagasse xylan, corncob xylan, beechwood xylan, glucan, mannan, polygalactose and arabinan [Ye 2017]

Protein in Aureobasidium pullulans CBS 135684: studied in [Bankeeree 2018]
Substrates and products in Aureobasidium pullulans CBS 135684: 4-nitrophenyl beta-D-xyloside + H2O -> 4-nitrophenol + beta-D-xylose (the enzyme displays high catalytic activity (60%) in presence of 5-35% NaCl (w/v) or 1-20% ionic liquid (w/v) or 1-50 mM xylose) [Bankeeree 2018]; xylan + H2O -> beta-D-xylose + ? (when combining this beta-xylosidase with xylanase from the same Aureobasidium pullulans strain, the rate of black liquor xylan hydrolysis is significantly improved by up to 1.6fold) [Bankeeree 2018]

Protein in Rhizophlyctis rosea NBRC 105426: A0A2U8LMQ1 [Huang 2019]
Substrates and products in Rhizophlyctis rosea NBRC 105426: 4-nitrophenyl alpha-L-arabinofuranoside + H2O -> 4-nitrophenol + alpha-L-arabinofuranose (low activity) [Huang 2019]; 4-nitrophenyl beta-D-xylopyranoside + H2O -> 4-nitrophenol + beta-D-xylopyranose [Huang 2019]

Protein in Paenibacillus terrae HPL-003: studied in [Kim 2018]
Substrates and products in Paenibacillus terrae HPL-003: 4-nitrophenyl beta-D-xylopyranoside + H2O -> 4-nitrophenol + beta-D-xylopyranose [Kim 2018]; xylobiose + H2O -> 2 beta-D-xylose [Kim 2018]

Protein in Irpex lacteus CD2: A0A2U9Q8M3 [Zhuo 2018]
Substrates and products in Irpex lacteus CD2: 4-nitrophenyl alpha-L-arabinofuranoside + H2O -> 4-nitrophenol + alpha-L-arabinofuranose (low activity) [Zhuo 2018]; 4-nitrophenyl beta-D-xylopyranoside + H2O -> 4-nitrophenol + beta-D-xylopyranose [Zhuo 2018]

Protein in Saccharolobus solfataricus Oalpha: studied in [Kambourova 2007]
Substrates and products in Saccharolobus solfataricus Oalpha: xylan + H2O -> beta-D-xylose + ? (source of substrate: beechwood. Incubation with enzyme gives 32.8% hydrolysis in 4 h, hydrolysis by enzyme combined with xylanase from Anoxybacillus flavithermus BC gives 63.6% conversion after 4 h) [Kambourova 2007]

Substrates and products in Paenibacillus woosongensis KCTC 3953 (DSM 16971): 4-nitrophenyl alpha-L-arabinofuranoside + H2O -> 4-nitrophenol + alpha-L-arabinofuranose [Kim 2010]; 4-nitrophenyl beta-D-xylopyranoside + H2O -> 4-nitrophenol + beta-D-xylopyranose [Kim 2010]

Protein in Thermomyces lanuginosus SSBP: studied in [Singh 2000]
Substrates and products in Thermomyces lanuginosus SSBP: 4-nitrophenyl beta-D-xylopyranoside + H2O -> 4-nitrophenol + D-xylose [Singh 2000]

Protein in Bacillus pumilus IPO: studied in [Park 2017]
Substrates and products in Bacillus pumilus IPO: xylobiose + H2O -> 2 D-xylose [Park 2017]

Protein in Enterobacter ludwigii LY-62: W0BU85 [Zhang 2018]
Substrates and products in Enterobacter ludwigii LY-62: 4-nitrophenyl beta-D-xyloside + H2O -> 4-nitrophenol + beta-D-xylose [Zhang 2018]

Protein in Weissella cibaria FB069: studied in [Le 2019]
Substrates and products in Weissella cibaria FB069: 4-nitrophenyl beta-D-xylopyranoside + H2O -> 4-nitrophenol + beta-D-xylopyranose [Le 2019]

Substrates and products in Phlebia radiata 79 / ATCC 64658: p-nitrophenyl-beta-D-xylopyranoside + H2O -> p-nitrophenol + beta-D-xylopyranose [Rogalski 2001]

Protein in Trichoderma sp. SY: studied in [Kim 2004]

Protein in Streptomyces thermoviolaceus OPC-520: bxlA (Q76BU6) [Morioka 2010]

Protein in Bacillus subtilis 168: xynB (P94489) [Diogo 2015]

Protein in Penicillium janczewskii CRM 1348: studied in [Fanchini Terrasan 2016]

Protein in Aspergillus terreus FBCC 1369 / Malbranchea cinnamomea MTCC 9294: studied in [Maijala 2012]

Protein in Thermoascus aurantiacus BT 2079: studied in [Gomes 1994]

References:
[Rogalski 2001] Rogalski, J.; Oleszek, M.; Tokarzewska-Zadora, J. Purification and characterization of two endo-1,4-beta-xylanases and a 3-xylosidase from Phlebia radiata (2001), Acta Microbiol. Pol., 50, 117-128.
[Gomez 2001] Gomez, M.; Isorna, P.; Rojo, M.; Estrada, P. Chemical mechanism of beta-xylosidase from Trichoderma reesei QM 9414: pH-dependence of kinetic parameters (2001), Biochimie, 83, 961-967.
[Rahman 2003] Rahman, A.K.M.S.; Sugitani, N.; Hatsu, M.; Takamizawa, K. A role of xylanase, alpha-L-arabinofuranosidase, and xylosidase in xylan degradation (2003), Can. J. Microbiol., 49, 58-64.
[Kurakake 2005] Kurakake, M.; Fujii, T.; Yata, M.; Okazaki, T.; Komaki, T. Characteristics of transxylosylation by beta-xylosidase from Aspergillus awamori K4 (2005), Biochim. Biophys. Acta, 1726, 272-279.
[Zanoelo 2004a] Zanoelo, F.F.; Polizeli, M.L.; Terenzi, H.F.; Jorge, J.A. Purification and biochemical properties of a thermostable xylose-tolerant beta-D-xylosidase from Scytalidium thermophilum (2004), J. Ind. Microbiol. Biotechnol., 31, 170-176.
[Kim 2004] Kim, B.G.; Jung, B.; Jung, J.G.; Hur, H.; Ahn, J. Purification and characterization of beta-xylosidase from Trichoderma sp. SY (2004), J. Microbiol. Biotechnol., 14, 643-645.
[Kambourova 2007] Kambourova, M.; Mandeva, R.; Fiume, I.; Maurelli, L.; Rossi, M.; Morana, A. Hydrolysis of xylan at high temperature by co-action of the xylanase from Anoxybacillus flavithermus BC and the beta-xylosidase/alpha-arabinosidase from Sulfolobus solfataricus Oalpha (2007), J. Appl. Microbiol., 102, 1586-1593.
[Carolina Di Santo 2009] Carolina Di Santo, M.; Pagano, E.A.; Sozzi, G.O. Differential expression of alpha-l-arabinofuranosidase and alpha-l-arabinofuranosidase/beta-d-xylosidase genes during peach growth and ripening (2009), Plant Physiol. Biochem., 47, 562-569.
[Morioka 2010] Morioka, H.; Miki, Y.; Saito, K.; Tomoo, K.; Ishida, T.; Hasegawa, T.; Yamano, A.; Takada, C.; Miyamoto, K.; Tsujibo, H. Crystallization and preliminary X-ray crystallographic analysis of BxlA, an intracellular beta-D-xylosidase from Streptomyces thermoviolaceus OPC-520 (2010), Acta Crystallogr. Sect. F, 66, 791-793.
[Ravanal 2010] Ravanal, M.C.; Callegari, E.; Eyzaguirre, J. Novel bifunctional alpha-L-arabinofuranosidase/xylobiohydrolase (ABF3) from Penicillium purpurogenum (2010), Appl. Environ. Microbiol., 76, 5247-5253.
[Kim 2010] Kim, Y.A.; Yoon, K.H. Characterization of a Paenibacillus woosongensis beta-xylosidase/alpha-arabinofuranosidase produced by recombinant Escherichia coli (2010), J. Microbiol. Biotechnol., 20, 1711-1716.
[Wongratpanya 2015] Wongratpanya, K.; Imjongjairak, S.; Waeonukul, R.; Sornyotha, S.; Phitsuwan, P.; Pason, P.; Nimchua, T.; Tachaapaikoon, C.; Ratanakhanokchai, K. Multifunctional properties of glycoside hydrolase family 43 from Paenibacillus curdlanolyticus strain B-6 including exo-beta-xylosidase, endo-xylanase, and alpha-L-arabinofuranosidase activities (2015), BioResources, 10, 2492-2505.
[Diogo 2015] Diogo, J.A.; Hoffmam, Z.B.; Zanphorlin, L.M.; Cota, J.; Machado, C.B.; Wolf, L.D.; Squina, F.; Damasio, A.R.; Murakami, M.T.; Ruller, R. Development of a chimeric hemicellulase to enhance the xylose production and thermotolerance (2015), Enzyme Microb. Technol., 69, 31-37.
[Fanchini Terrasan 2016] Fanchini Terrasan, C.; Trobo-Maseda, L.; Moreno-Perez, S.; Carmona, E.; Pessela, B.; Guisan, J. Co-immobilization and stabilization of xylanase, beta-xylosidase and alpha-L--arabinofuranosidase from Penicillium janczewskii for arabinoxylan hydrolysis (2016), Process Biochem., 51, 614-623.
[Maijala 2012] Maijala, P.; Kango, N.; Szijarto, N.; Viikari, L. Characterization of hemicellulases from thermophilic fungi (2012), Antonie van Leeuwenhoek, 101, 905-917 .
[Singh 2000] Singh, S.; Pillay, B.; Dilsook, V.; Prior, B.A. Production and properties of hemicellulases by a Thermomyces lanuginosus strain (2000), J. Appl. Microbiol., 88, 975-982 .
[Gomes 1994] Gomes, D.; Gomes, J.; Steiner, W. Production of highly thermostable xylanase by a wild strain of thermophilic fungus Thermoascus aurantiacus and partial characterization of the enzyme (1994), J. Biotechnol., 37, 11-22 .
[Mhetras 2016] Mhetras, N.; Liddell, S.; Gokhale, D. Purification and characterization of an extracellular beta-xylosidase from Pseudozyma hubeiensis NCIM 3574 (PhXyl), an unexplored yeast (2016), AMB Express, 6, 73 .
[Teeravivattanakit 2016] Teeravivattanakit, T.; Baramee, S.; Phitsuwan, P.; Waeonukul, R.; Pason, P.; Tachaapaikoon, C.; Sakka, K.; Ratanakhanokchai, K. Novel trifunctional xylanolytic enzyme Axy43A from Paenibacillus curdlanolyticus strain B-6 exhibiting endo-xylanase, beta-D-xylosidase, and arabinoxylan arabinofuranohydrolase activities (2016), Appl. Environ. Microbiol., 82, 6942-6951 .
[Park 2017] Park, C.; Choi, J.; Kyung, M.; Seo, S.; Jo, S.; Lee, K.; Kim, P.; Wang, N.; Jung, S.; Mun, S. Application of Bacillus pumilus beta-xylosidase reaction and simulated moving bed purification to efficient production of high-purity xylobiose from xylose (2017), J. Ind. Eng. Chem., 47, 431-438 .
[Ye 2017] Ye, Y.; Li, X.; Zhao, J. Production and characteristics of a novel xylose- and alkali-tolerant GH 43 beta-xylosidase from Penicillium oxalicum for promoting hemicellulose degradation (2017), Sci. Rep., 7, 11600 .
[Zhang 2018] Zhang, J.; Cui, T.; Li, X. Screening and identification of an Enterobacter ludwigii strain expressing an active beta-xylosidase (2018), Ann. Microbiol., 68, 261-271 .
[Bankeeree 2018] Bankeeree, W.; Akada, R.; Lotrakul, P.; Punnapayak, H.; Prasongsuk, S. Enzymatic hydrolysis of black liquor xylan by a novel xylose-tolerant, thermostable beta-xylosidase from a tropical strain of Aureobasidium pullulans CBS 135684 (2018), Appl. Biochem. Biotechnol., 184, 919-934 .
[Huang 2019] Huang, Y.; Zheng, X.; Pilgaard, B.; Holck, J.; Muschiol, J.; Li, S.; Lange, L. Identification and characterization of GH11 xylanase and GH43 xylosidase from the chytridiomycetous fungus, Rhizophlyctis rosea (2019), Appl. Microbiol. Biotechnol., 103, 777-791 .
[Kim 2018] Kim, D.; Lim, H.; Lee, K.; Hwang, I. Identification of a new 1,4-beta-D-xylosidase Pae1263 from the whole genome sequence of Paenibacillus terrae HPL-003 (2018), Biotechnol. Bioprocess Eng., 23, 168-175 .
[Zhuo 2018] Zhuo, R.; Yu, H.; Qin, X.; Ni, H.; Jiang, Z.; Ma, F.; Zhang, X. Heterologous expression and characterization of a xylanase and xylosidase from white rot fungi and their application in synergistic hydrolysis of lignocellulose (2018), Chemosphere, 212, 24-33 .
[Patel 2018] Patel, H.; Kumar, A.K.; Shah, A. Purification and characterization of novel bi-functional GH3 family beta-xylosidase/beta-glucosidase from Aspergillus niger ADH-11 (2018), Int. J. Biol. Macromol., 109, 1260-1269 .
[Le 2019] Le, B.; Yang, S.H. Production of prebiotic xylo-oligosaccharide from aqueous ammonia-pretreated rice straw by beta-xylosidase of Weissella cibaria (2019), J. Appl. Microbiol., 126, 1861-1868 .
[Li 2018b] Li, Q.; Wu, T.; Zhao, L.; Pei, J.; Wang, Z.; Xiao, W. Highly efficient biotransformation of Astragaloside IV to cycloastragenol by sugar-stimulated beta-glucosidase and beta-xylosidase from Dictyoglomus thermophilum (2018), J. Microbiol. Biotechnol., 29, 1882-1893.